Reaction: diphosphate + 3 H(+) + (3S,6E)-nerolidol = farnesyl diphosphate + H2O
Mass and charge balanced.
Compounds:
- diphosphate (MNXM11; chebi:33019), HO7P2, charge -3, SMILES [H]OP(=O)([O-])OP(=O)([O-])[O-]
- H(+) (MNXM1; mnx:PROTON), H, charge 1, SMILES [H+]
- (3S,6E)-nerolidol (MNXM735062; chebi:59958), C15H26O, charge 0, SMILES C=C[C@@](C)(O)CC/C=C(\C)CCC=C(C)C
- farnesyl diphosphate (MNXM1363834; chebi:50277), C15H28O7P2, charge 0, SMILES CC(C)=CCCC(C)=CCCC(C)=CCOP(=O)(O)OP(=O)(O)O
- H2O (WATER; mnx:WATER), H2O, charge 0, SMILES [H]O[H]

The same reaction in each source database:
- SABIO-RK: H2O + trans,trans-Farnesyl diphosphate = Diphosphate + Nerolidol

Names: (3S,6E)-nerolidol synthase
EC numbers: 4.2.3.48 ((3S,6E)-nerolidol synthase)
Source identifiers: SABIO-RK 14620
MetaNetX MNXR196136
